Organism: Corynebacterium urealyticum (strain ATCC 43042 / DSM 7109)

Sub-pathway: O-acetyl-L-homoserine from L-homoserine
Step 1 of 1: Homoserine O-acetyltransferase, gene metXA (cu0422), UniProt B1VF43, EC 2.3.1.31
  L-homoserine + acetyl-CoA = O-acetyl-L-homoserine + CoA [RHEA:13701]
  Location: Cytoplasm
  Function: Transfers an acetyl group from acetyl-CoA to L-homoserine, forming acetyl-L-homoserine.
  Evidence for the pathway: by sequence model

Pathway: L-methionine biosynthesis via de novo pathway (amino-acid biosynthesis) in Corynebacterium urealyticum (strain ATCC 43042 / DSM 7109).
